phenylsaligenin cyclic phosphate
Rattus norvegicus, Comparative Toxicogenomics Database, MeSH C046357

Phenylsaligenin cyclic phosphate results in decreased activity of protein:
- Ache, Pnpla6 (PMID 7713347)
